SynGO synapse annotation of Rps15a
Organism: Mus musculus
Type: Gene Ontology causal activity model
Rationale: 18/5/2018 Pim rule: NAS_CPLX_1 rationale: Ribosomes are present in the axonal compartment (Fig.1, RL22 used as marker protein using the RiboTag mouse line; electron and fluorescence microscopy) and protein translation is shown to occur in this compartment (PMID:27321671). RS15A is a generally accepted constituent of the ribosome. No functions of RS15A are known independent from the ribosomal complex. Inference to term "translation (GO:0006412)" occurs_in "presynapse (GO:0098793)" is trivial. C_ref CC: SynGO ID #1681 ("presynaptic ribosome") P_inf CC: SynGO ID #3208 P_inf CC additional: - Bayes et al.(2012), PMID:23071613, TableS1, prep:psd - Distler et al.(2014), PMID:25211037, Table S1, prep:synapse Complex membership: RS15A protein is a fixed member of the 40S ribosomal subunit complex. - Shown in crystal structure (PMID:28138070, see Fig.1, name: us8) - GO annotations to "structural constituent of ribosome (GO:0003735)" (ISO and IEA). Experimental description: "In-depth protein profiling of the postsynaptic density from mouse hippocampus using data-independent acquisition proteomics."

Annotated activities:
1. activity of Rps15a [author statement without traceable support: PMID 25211037]
   part of: translation at presynapse [PMID 25211037]

Gene products: Rps15a